Reaction: NADH + acetoacetyl-CoA = 3-Hydroxybutyryl-CoA + NAD(+)
Not balanced or not checked.
Compounds:
- NADH (MNXM10; chebi:57945), C21H27N7O14P2, charge -2, SMILES NC(=O)C1=CN([C@@H]2O[C@H](COP(=O)([O-])OP(=O)([O-])OC[C@H]3O[C@@H](N4C=NC5=C4N=CN=C5N)[C@H](O)[C@@H]3O)[C@@H](O)[C@H]2O)C=CC1
- acetoacetyl-CoA (MNXM1103802; chebi:57286), C25H36N7O18P3S, charge -4, SMILES CC(=O)CC(=O)SCCNC(=O)CCNC(=O)[C@H](O)C(C)(C)COP(=O)([O-])OP(=O)([O-])OC[C@H]1O[C@@H](N2C=NC3=C2N=CN=C3N)[C@H](O)[C@@H]1OP(=O)([O-])[O-]
- 3-Hydroxybutyryl-CoA (MNXM726353; seedM:cpd16898)
- NAD(+) (MNXM8; chebi:57540), C21H26N7O14P2, charge -1, SMILES NC(=O)C1=CC=C[N+]([C@@H]2O[C@H](COP(=O)([O-])OP(=O)([O-])OC[C@H]3O[C@@H](N4C=NC5=C4N=CN=C5N)[C@H](O)[C@@H]3O)[C@@H](O)[C@H]2O)=C1

The same reaction in each source database:
- ModelSEED: NAD + 3-Hydroxybutyryl-CoA = NADH + 2 H+ + Acetoacetyl-CoA

Names: 3-Hydroxybutyryl-CoA-reductase; 3HBUTCOAR

Source identifiers: ModelSEED rxn13421
MetaNetX MNXR137466
